Caption: A model depicting how flavonoid metabolites may exert its chemo-preventive effects on colonic tissue to protect against CRC. We suggest that 2,4,6-THBA generated by auto-degradation of flavonoids or those through the action of microflora is taken up by the colonic epithelial cells through SLC5A8. Since SLC5A8 is expressed only in the apical surface (and not in the basolateral surface) [], 2,4,6-THBA may accumulate to pharmacologically relevant concentrations within cells, sufficient to inhibit CDKs. This would lead to a reduced rate of cell proliferation through 2 distinct mechanisms—one by direct inhibition of CDKs by 2,4,6-THBA and the other through the upregulation of p21Cip1 and p27Kip1, possibly through an indirect pathway. The reduced rate of proliferation will provide an opportunity for DNA repair to occur or destruction of cancer cells through immune surveillance. The metabolites such as 3,4-DHBA and 3,4,5-THBA that are generated from flavonoids may also contribute to chemo-prevention by targeting extracellular proteins.
Paper: The Flavonoid Metabolite 2,4,6-Trihydroxybenzoic Acid Is a CDK Inhibitor and an Anti-Proliferative Agent: A Potential Role in Cancer Prevention. Ranjini Sankaranarayanan, et al. Cancers (Basel). 2019 Mar;11(3):427. PMC6468648, F9
Pathway figure: A model depicting how flavonoid metabolites may exert its chemo-preventive effects on colonic tissue to protect against CRC
